Fucose
Rattus norvegicus, Comparative Toxicogenomics Database, MeSH D005643

Interactions in context:
- LCT protein results in increased hydrolysis of Fucose (PMID 14701853)

Effects on cell and tissue processes:
- [Saccharin affects carbohydrate metabolic process] which results in decreased abundance of Fucose metabolite, in Feces (PMID 35588986)
- [Streptozocin affects fucose metabolic process] which results in increased abundance of Fucose, in Liver (PMID 32864810)
- [Zinc Sulfate results in increased abundance of Zinc] inhibits the reaction [[Streptozocin affects fucose metabolic process] which results in increased abundance of Fucose], in Liver (PMID 32864810)
- Edaravone inhibits the reaction [[Valproic Acid affects glycoprotein metabolic process] which results in increased abundance of Fucose], in Lung (PMID 34309930)
- [Valproic Acid affects glycoprotein metabolic process] which results in increased abundance of Fucose, in Lung (PMID 34309930)
